Organism: Escherichia coli K-12 MG1655
Source: RegulonDB 14.5
Location: 401747-403601, forward strand
Promoter sequences: the transcription start is the capital letter

Genes in order:
1. phoA (b0383): alkaline phosphatase
2. psiF (b0384): phosphate starvation-inducible protein PsiF

Transcription units:
- psiF, from promoter psiFp (sigma70), start -50 from psiF, sequence ccggcagtgaattttcgctgccgggtggtttttttgctgttagcaaccagacttaatggcAgatcacgggcgcatacgctc. Weak evidence, PMID 30536866.
- phoA, psiF, from promoter phoAp (sigma70), start -40 from phoA, sequence aaagttaatcttttcaacagctgtcataaagttgtcacggccgagacttatagtcgctttGtttttattttttaatgtatt; activated by PhoB-phosphorylated. Unrated evidence, PMID 2676981, 6260750, 23274360, 30765722.

Operon: phoA-psiF
